EC 2.5.1.39: 4-hydroxybenzoate polyprenyltransferase (BRENDA) (part 1 of 2)
Reaction: a polyprenyl diphosphate + 4-hydroxybenzoate = diphosphate + a 4-hydroxy-3-polyprenylbenzoate
Class: Transferases > Transferring alkyl or aryl groups, other than methyl groups > Transferring alkyl or aryl groups, other than methyl groups (only sub-subclass identified to date)
Synonyms: 4-hydroxybenzoate octaprenyltransferase, 4-hydroxybenzoate polyprenyl diphosphate transferase, 4-hydroxybenzoate transferase, 4-hydroxybenzoate:polyprenyl transferase, 4-hydroxybenzoic acid oligoprenyltransferase, 4-para-hydroxybenzoate:polyprenyl transferase, 4-parahydroxybenzoate: polyprenyl transferase, 4HPT, COQ2, Coq2p, dimethylallyltransferase, p-hydroxybenzoate poly-, nonaprenyl-4-hydroxybenzoate transferase, NPHB transferase, OH-benzoate polyprenyltransferase, ORF3, OsPPT1a, p-hydroxybenzoate dimethylallyltransferase, p-hydroxybenzoate polyprenyltransferase, p-hydroxybenzoate:octaprenyltransferase, p-hydroxybenzoate:polyprenyl transferase, p-hydroxybenzoate:polyprenyltransferase, p-hydroxybenzoic acid-polyprenyl transferase, p-hydroxybenzoic-polyprenyl transferase, para-hydroxybenzoate-polyprenyl transferase, PHB-polyprenyltransferase, polyprenyl 4-hydroxybenzoate transferase, PPT, ubiA
KEGG pathways: Biosynthesis of secondary metabolites; Ubiquinone and other terpenoid-quinone biosynthesis
MetaCyc pathways: plastoquinol-9 biosynthesis II; shikonin biosynthesis; ubiquinol-10 biosynthesis (early decarboxylation); ubiquinol-10 biosynthesis (late decarboxylation); ubiquinol-6 biosynthesis (late decarboxylation); ubiquinol-6 biosynthesis from 4-aminobenzoate (yeast); ubiquinol-7 biosynthesis (early decarboxylation); ubiquinol-7 biosynthesis (late decarboxylation); ubiquinol-8 biosynthesis (early decarboxylation); ubiquinol-8 biosynthesis (late decarboxylation); ubiquinol-9 biosynthesis (early decarboxylation); ubiquinol-9 biosynthesis (late decarboxylation)
BRENDA pathways: ubiquinone biosynthesis

Protein:
- Rattus norvegicus, Pseudomonas putida, Escherichia coli, Homo sapiens, Schizosaccharomyces pombe, Schizosaccharomyces pombe SPQ-01, Oryza sativa, Spinacia oleracea, Arabidopsis thaliana, Elizabethkingia meningoseptica [Kalen 1990, Nishino 1977, Kawahara 1991, Boehm 2000, Melzer 1994, Wessjohann 1996, Nichols 1992, Buron 2006, Zhang 2007, Mollet 2007, Ohara 2006, Suzuki 1994, Bräuer 2008, Quinzii 2008, Young 1972, Swiezewska 1993, Wu 1993, Brauer 2004, Tran 2007, Liu 2017]
- IAM 1219; Pseudomonas putida, Pseudomonas putida IAM 1219 [Uchida 1991]
- gene COQ2; Saccharomyces cerevisiae, Mus musculus, Homo sapiens [Forsgren 2004, Forsman 2010, Quinzii 2012]
- guinea pig; Cavia porcellus [Nishino 1977]
- isoform Coq2; Homo sapiens, Saccharomyces cerevisiae [Lopez-Martin 2007]
- male Sprague-Dawley; Rattus norvegicus [Gupta 1985, Tekle 2002]
- wild-type strain SP870, diploid strains SP826 and TP4-1D/TP4-5A; Schizosaccharomyces pombe [Uchida 2000]
- A0A7D0NPB4 (line 99-3); Salvia miltiorrhiza [Liu 2019]
- COQ2 (P32378); Saccharomyces cerevisiae [Tran 2007]
- Coq2 (Q499N4); Rattus norvegicus [Olsson 1995, Andersson 1995, Tran 2007]
- COQ2 (Q96H96); Homo sapiens [Forsgren 2004, Scalais 2013, Diomedi-Camassei 2007]
- ppt1 (Q10252); Schizosaccharomyces pombe [Tran 2007]
- PPT1 (Q93YP7) (gene PPT1); Arabidopsis thaliana [Okada 2004]
- ubiA (Q9YBM8); Aeropyrum pernix, Aeropyrum pernix DSM 11879 [Cheng 2014]

Reaction and mechanism:
- a polyprenyl diphosphate + 4-hydroxybenzoate = diphosphate + a 4-hydroxy-3-polyprenylbenzoate (a near SN1 mechanism for the cleavage of the diphosphate ion from the isoprenyl unit. The 4-hydroxybenzoic acid appears not to be activated as benzoate anion but rather as phenolate anion to allow attack of the isoprenyl cation to the phenolate, which appear to be the rate limiting step of the whole process according to our quantum chemical calculations); Escherichia coli [Brauer 2004]

Natural substrates and products:
- key enzyme in biosynthesis of ubiquinone, the enzyme is required for embryo development; Arabidopsis thaliana [Okada 2004]
- the enzyme is required for biosynthesis of CoQ2, i.e. ubiquinone; Saccharomyces cerevisiae, Homo sapiens [Forsgren 2004]
- a polyprenyl diphosphate + 4-hydroxybenzoate -> diphosphate + a 4-hydroxy-3-polyprenylbenzoate; Mus musculus [Forsman 2010]
- decaprenyl diphosphate + 4-hydroxybenzoate -> diphosphate + decaprenyl-4-hydroxybenzoate; Saccharomyces cerevisiae, Homo sapiens [Forsgren 2004]
- solanesyl diphosphate + 4-hydroxybenzoate -> diphosphate + 3-solanesyl-4-hydroxybenzoate (involved in biosynthesis of ubiquinone and vitamin E); Escherichia coli [Wessjohann 1996]
- solanesyl diphosphate + 4-hydroxybenzoate -> diphosphate + 3-solanesyl-4-hydroxybenzoate (involved in the biosynthesis of ubiquinone); Rattus norvegicus, Escherichia coli, Schizosaccharomyces pombe [Kalen 1990, Melzer 1994, Uchida 2000]
- solanesyl diphosphate + 4-hydroxybenzoate -> diphosphate + 3-solanesyl-4-hydroxybenzoate (key enzyme in ubiquinone synthesis, it catalyzes the step which brings together the precursor of the benzoquinone ring and the polyisoprenoid side chain, in rat liver the major product is 3-nonaprenyl-4-hydroxybenzoate, in human and guinea pig it is 3-decaprenyl-4-hydroxybenzoate); Rattus norvegicus [Gupta 1985]
- solanesyl diphosphate + 4-hydroxybenzoate -> diphosphate + nonaprenyl-4-hydroxybenzoate; Saccharomyces cerevisiae, Homo sapiens, Arabidopsis thaliana [Forsgren 2004, Okada 2004]

Substrates and products:
- decaprenyl diphosphate and 4-hydroxybenzoate are condensed in a reaction catalyzed by 4-hydroxybenzoate:polyprenyl transferase, i.e. COQ2; Homo sapiens [Quinzii 2012]
- detergents can affect the specificity of the mitochondrial system synthesizing polyprenyl diphosphates; Cavia porcellus, Rattus norvegicus [Nishino 1977]
- enzyme shows broad substrate specificity in terms of prenyl substrates; Arabidopsis thaliana [Okada 2004]
- in the presence of Mg2+ the enzyme is also able to hydrolyze geranyl diphosphate without forming geranylgeranyl-4-hydroxybenzoate; Escherichia coli [Bräuer 2008]
- no substrate: geranyl monophosphate; Escherichia coli [Wessjohann 1996]
- no substrate: nonaprenyl monophosphate; Rattus norvegicus, Cavia porcellus [Kalen 1990, Nishino 1977]
- one active site selected to be the most likely one for the docking of oligoprenyl diphosphate and 4-hydroxybenzoic acid is located near the N-terminus of the enzyme. An additional highly conserved region in the amino acid sequence of the ubiA enzyme is detected, which can be considered a putative active site; Escherichia coli [Brauer 2004]
- the enzyme catalyzes the prenylation of 4-hydroxybenzoate with an all-trans polyprenyl group; Saccharomyces cerevisiae, Homo sapiens [Forsgren 2004]
- 4-hydroxybenzoate + solanesyl-diphosphate -> 4-hydroxy-3-nonaprenylbenzoate + diphosphate (i.e.all-trans nonaprenyl diphosphate); Rattus norvegicus [Andersson 1995]
- a polyprenyl diphosphate + 4-hydroxybenzoate -> diphosphate + a 4-hydroxy-3-polyprenylbenzoate (Coq2 is quite unspecific with regard to its substrates); Mus musculus [Forsman 2010]
- decaprenyl diphosphate + 4-hydroxybenzoate -> diphosphate + decaprenyl-4-hydroxybenzoate (preferred substrate); Homo sapiens [Forsgren 2004]
- farnesyl diphosphate + 4-hydroxybenzoate -> 3-farnesyl-4-hydroxybenzoate + diphosphate; Oryza sativa [Ohara 2006]
- farnesyl diphosphate + 4-hydroxybenzoate -> farnesyl-4-hydroxybenzoate + diphosphate; Escherichia coli [Melzer 1994]
- farnesyl diphosphate + 4-hydroxybenzoate -> farnesyl-4-hydroxybenzoate + diphosphate (at 1% of the activity with nonaprenyl diphosphate); Pseudomonas putida [Kawahara 1991]
- geranyl diphosphate + 4-hydroxybenzoate -> 3-geranyl-4-hydroxybenzoate + diphosphate; Escherichia coli [Boehm 2000, Melzer 1994, Wessjohann 1996, Bräuer 2008, Brauer 2004]
- geranyl diphosphate + 4-hydroxybenzoate -> diphosphate + 3-geranyl-4-hydroxybenzoate; Arabidopsis thaliana, Oryza sativa, Mus musculus [Okada 2004, Ohara 2006, Forsman 2010]
- geranylgeranyl diphosphate + 4-hydroxybenzoate -> 3-geranylgeranyl-4-hydroxybenzoate + diphosphate; Oryza sativa [Ohara 2006]
- geranylgeranyl diphosphate + 4-hydroxybenzoate -> geranylgeranyl-4-hydroxybenzoate + diphosphate; Escherichia coli [Melzer 1994]
- geranylgeranyl diphosphate + 4-hydroxybenzoate -> geranylgeranyl-4-hydroxybenzoate + diphosphate (various derivatives of 4-hydroxybenzoate can be used as substrate); Escherichia coli [Wessjohann 1996]
- hexaprenyl diphosphate + 4-hydroxybenzoate -> hexaprenyl-4-hydroxybenzoate + diphosphate (at 68% of the activity with nonaprenyl diphosphate); Pseudomonas putida [Kawahara 1991]
- octaprenyl diphosphate + 4-hydroxybenzoate -> 4-hydroxy-3-octaprenylbenzoate + diphosphate; Escherichia coli [Young 1972, Brauer 2004]
- pentaprenyl diphosphate + 4-hydroxybenzoate -> pentaprenyl-4-hydroxybenzoate + diphosphate (86% of the activity with nonaprenyl diphosphate); Pseudomonas putida [Kawahara 1991]
- phytyl diphosphate + 4-hydroxybenzoate -> phytyl-4-hydroxybenzoate + diphosphate (at 1% of the activity with nonaprenyl diphosphate); Pseudomonas putida [Kawahara 1991]
- solanesyl diphosphate + 4-hydroxybenzoate -> diphosphate + 3-solanesyl-4-hydroxybenzoate; Escherichia coli, Homo sapiens [Melzer 1994, Buron 2006]
- solanesyl diphosphate + 4-hydroxybenzoate -> diphosphate + 3-solanesyl-4-hydroxybenzoate (i.e. nonaprenyl diphosphate); Rattus norvegicus, Pseudomonas putida, Pseudomonas putida IAM 1219 [Kalen 1990, Kawahara 1991, Uchida 1991]
- solanesyl diphosphate + 4-hydroxybenzoate -> diphosphate + 3-solanesyl-4-hydroxybenzoate (i.e. nonaprenyl diphosphate; product: 3-nonaprenyl-4-hydroxybenzoate); Cavia porcellus, Rattus norvegicus [Nishino 1977]
- solanesyl diphosphate + 4-hydroxybenzoate -> diphosphate + 3-solanesyl-4-hydroxybenzoate (i.e. nonaprenyl diphosphate; product: small amounts of decaprenyl-4-hydroxybenzoate and octaprenylhydroxybenzoate can be found, depending on source of enzyme and substrate used to provide polyprenyl side chains); Rattus norvegicus [Gupta 1985]
- solanesyl diphosphate + 4-hydroxybenzoate -> diphosphate + 4-hydroxy-3-nonaprenylbenzoate; Rattus norvegicus [Olsson 1995]
- solanesyl diphosphate + 4-hydroxybenzoate -> diphosphate + 4-hydroxy-3-nonaprenylbenzoate (i.e. all-trans nonaprenyl diphosphate); Spinacia oleracea [Swiezewska 1993]
- solanesyl diphosphate + 4-hydroxybenzoate => diphosphate + 3-solanesyl-4-hydroxybenzoate; Schizosaccharomyces pombe, Schizosaccharomyces pombe SPQ-01, Homo sapiens [Zhang 2007, Mollet 2007]
- tetraprenyl diphosphate + 4-hydroxybenzoate -> tetraprenyl-4-hydroxybenzoate + diphosphate (6% of the activity with nonaprenyl diphosphate); Pseudomonas putida [Kawahara 1991]

Metals and ions:
- Ca2+ (strong inhibiting effect); Spinacia oleracea [Swiezewska 1993]
- Co2+ (can replace Mg2+ to some extent); Escherichia coli [Melzer 1994]
- Co2+ (partly effective for activity); Escherichia coli [Young 1972]
- Mg2+; Escherichia coli [Boehm 2000]
- Mg2+ (activation); Rattus norvegicus, Cavia porcellus [Gupta 1985, Nishino 1977]
- Mg2+ (highest enzyme activity with 10 mM Mg2+); Oryza sativa [Ohara 2006]
- Mg2+ (in yeast extracts the specificity for the chain length of the isoprenyl diphosphate substrate is influenced by Mg2+); Saccharomyces cerevisiae [Tran 2007]
- Mg2+ (low inhibiting effect); Spinacia oleracea [Swiezewska 1993]
- Mg2+ (maximal activation: 10 mM); Rattus norvegicus [Gupta 1985]
- Mg2+ (optimum between 20 and 100 mM); Escherichia coli [Melzer 1994]
- Mg2+ (required); Pseudomonas putida [Uchida 1991]
- Mg2+ (required for optimal activity); Escherichia coli [Young 1972]
- Mn2+ (can replace Mg2+ to some extent); Escherichia coli [Melzer 1994]
- Mn2+ (less effective for activity); Escherichia coli [Young 1972]
- Mn2+ (moderate inhibiting effect); Spinacia oleracea [Swiezewska 1993]
- Ni2+ (partly effective for activity); Escherichia coli [Young 1972]
- Zn2+ (strong inhibiting effect); Spinacia oleracea [Swiezewska 1993]

Activators (+):
- not stimulated by sodium deoxycholate, lysophosphatidyl choline, or octylglucoside; Homo sapiens [Buron 2006]
- 3-[(cholamidopropyl)dimethylammonio]-1-propanesulfonate (0.05% final concentration, significant stimulation of activity); Homo sapiens [Buron 2006]
- Brij W1 (activates the enzyme in mitochondria having previously been aged by freezing at -20°C for periods ranging from 1 h to several days); Cavia porcellus, Rattus norvegicus [Nishino 1977]
- Brij W1 (inhibition at 0.5% or more, activation at 0.05%); Rattus norvegicus [Gupta 1985]
- cardiolipin; Pseudomonas putida [Uchida 1991]
- CHAPS (46% increase at 0.01%); Escherichia coli [Melzer 1994]
- dipalmitoylphosphatidylcholine; Pseudomonas putida [Uchida 1991]
- Nonidet P-40 (activates the enzyme in mitochondria which is aged by freezing at -20°C for periods ranging from 1 h to several days); Cavia porcellus, Rattus norvegicus [Nishino 1977]
- Nonidet P-40 (inhibition at 0.5% or more, activation at 0.05%); Rattus norvegicus [Gupta 1985]
- phosphatidylethanolamine; Pseudomonas putida [Uchida 1991]
- phosphatidylglycerol; Pseudomonas putida [Uchida 1991]
- Phospholipid (required, 3fold activation); Pseudomonas putida [Kawahara 1991]
- Phospholipid (strongly activated by phospholipid extracted from the bacterial cell, phosphatidylethanolamine is most effective); Pseudomonas putida [Uchida 1991]
- sodium cholate (0.05% final concentration, significant stimulation of activity); Homo sapiens [Buron 2006]
- sodium deoxycholate (activates the enzyme in mitochondria which is aged by freezing at -20°C for periods ranging from 1 h to several days); Cavia porcellus, Rattus norvegicus [Nishino 1977]
- sodium deoxycholate (inhibition at 0.5% or more, activation at 0.05%); Rattus norvegicus [Gupta 1985]
- Triton X-100 (0.05% final concentration, significant stimulation of activity); Homo sapiens [Buron 2006]
- Triton X-100 (activates the enzyme in mitochondria which is aged by freezing at -20°C for periods ranging from 1 h to several days); Cavia porcellus, Rattus norvegicus [Nishino 1977]
- Triton X-100 (inhibition at 0.5% or more, activation at 0.01%); Rattus norvegicus [Gupta 1985]
- Tween 80 (activates the enzyme in mitochondria which is aged by freezing at -20°C for periods ranging from 1 h to several days); Cavia porcellus, Rattus norvegicus [Nishino 1977]
- Tween 80 (inhibition at 0.5% or more, activation at 0.01%); Rattus norvegicus [Gupta 1985]

Inhibitors (-):
- no inhibitor: taurodeoxycholate; Rattus norvegicus [Kalen 1990]
- 2,4-dinitrophenol (16% inhibition at 1 mM); Pseudomonas putida [Uchida 1991]
- 4-Aminobenzoic acid; Rattus norvegicus [Gupta 1985]
- 4-Chlorobenzoic acid; Rattus norvegicus [Gupta 1985]
- 4-nitrobenzoate (competitive enzyme inhibition, cell treatement with 4-nitrobenzoate leads to a decrease in coenzyme Q content, but 4-nitrobenzoate treatment has no apparent toxic effect on the cells and does not decrease Q concentration by inducing oxidative stress); Mus musculus [Forsman 2010]
- 4-nitrobenzoate (inhibition of COQ2 by 4-nitrobenzoate, leading to 40-50% residual CoQ10, is associated with increased oxidative stress and reduced viability, together with moderately decreased ATP levels and ATP/ADP ratio); Homo sapiens [Quinzii 2012]
- acetyl-CoA (weak); Pseudomonas putida [Kawahara 1991]
- Ag+ (complete inhibition at 0.1 mM); Pseudomonas putida [Uchida 1991]
- bacitracin (strong inhibitor); Rattus norvegicus [Gupta 1985]
- beta-octyl glucoside; Rattus norvegicus [Kalen 1990]
- Brij W1 (inhibition at 0.5% or more, activation at 0.05%); Rattus norvegicus [Gupta 1985]
- Ca2+ (46% inhibition at 1 mM); Pseudomonas putida [Uchida 1991]
- Ca2+ (Mg2+ can overcome the inhibition); Rattus norvegicus [Gupta 1985]
- Ca2+ (complete inhibition at 10 mM); Oryza sativa [Ohara 2006]
- Ca2+ (inhibitory effect); Escherichia coli [Young 1972]
- Cd2+ (complete inhibition at 0.1 mM); Pseudomonas putida [Uchida 1991]
- Cd2+ (inhibitory effect); Escherichia coli [Young 1972]
- cis-vaccenic acid (synonym: cis-11-octadecenoic acid); Pseudomonas putida [Kawahara 1991]
- Co2+ (28% inhibition at 0.1 mM); Pseudomonas putida [Uchida 1991]
- Co2+ (38.7% of activity remaining at 10 mM); Oryza sativa [Ohara 2006]
- Cu2+ (complete inhibition at 0.1 mM); Pseudomonas putida [Uchida 1991]
- Cu2+ (complete inhibition at 10 mM); Oryza sativa [Ohara 2006]
- Cu2+ (inhibitory effect); Escherichia coli [Young 1972]
- deoxycholate (complete inhibition at 0.5%); Rattus norvegicus [Kalen 1990]
- Diphenylamine; Rattus norvegicus [Gupta 1985]
- Fe2+ (28.4% of activity remaining at 10 mM); Oryza sativa [Ohara 2006]
- Fe2+ (68% inhibition at 0.1 mM); Pseudomonas putida [Uchida 1991]
- Fe2+ (inhibitory effect); Escherichia coli [Young 1972]
- Hg2+ (complete inhibition at 0.1 mM); Pseudomonas putida [Uchida 1991]
- iodoacetamide; Rattus norvegicus [Gupta 1985]
- isopentenyl diphosphate; Pseudomonas putida [Kawahara 1991]
- KCN; Rattus norvegicus [Gupta 1985]
- Mn2+ (50.3% of activity remaining at 10 mM); Oryza sativa [Ohara 2006]
- Mn2+ (68% inhibition at 0.1 mM); Pseudomonas putida [Uchida 1991]
- N-ethylmaleimide (67% inhibition at 1 mM); Pseudomonas putida [Uchida 1991]
- NaCl (increasing concentrations in the presence of 5 mM Mg2+ result in inhibition); Escherichia coli [Melzer 1994]
- NaF; Rattus norvegicus [Gupta 1985]
- Ni2+ (3.15% of activity remaining at 10 mM); Oryza sativa [Ohara 2006]
- Nonidet P-40 (inhibition at 0.5% or more, activation at 0.05%); Rattus norvegicus [Gupta 1985]
- p-chloromercuribenzoate; Rattus norvegicus, Pseudomonas putida [Gupta 1985, Kawahara 1991]
- p-chloromercuribenzoate (95% inhibition at 0.01 mM); Pseudomonas putida [Uchida 1991]
- palmitoyl-CoA; Pseudomonas putida [Kawahara 1991]
- sodium deoxycholate; Rattus norvegicus, Escherichia coli [Kalen 1990, Melzer 1994]
- sodium deoxycholate (inhibition at 0.5% or more, activation at 0.05%); Rattus norvegicus [Gupta 1985]
- Triton X-100; Escherichia coli [Melzer 1994]
- Triton X-100 (above 0.05% final concentration); Homo sapiens [Buron 2006]
- Triton X-100 (complete inhibition at 0.5%); Rattus norvegicus [Kalen 1990]
- Triton X-100 (inhibition at 0.5% or more, activation at 0.01%); Rattus norvegicus [Gupta 1985]
- Tween 80; Rattus norvegicus, Escherichia coli [Kalen 1990, Melzer 1994]
- Tween 80 (inhibition at 0.5% or more, activation at 0.01%); Rattus norvegicus [Gupta 1985]
- Zn2+; Rattus norvegicus [Kalen 1990]
- Zn2+ (complete inhibition at 0.1 mM); Pseudomonas putida [Uchida 1991]
- Zn2+ (complete inhibition at 10 mM); Oryza sativa [Ohara 2006]
- Zn2+ (inhibitory effect); Escherichia coli [Young 1972]

KM:
- 0.000833 mM for nonaprenyl diphosphate (pH 7.4, 25°C or 37°C); Rattus norvegicus [Gupta 1985]
- 0.00114 mM for 4-hydroxybenzoate (pH 7.4, 25°C or 37°C); Rattus norvegicus [Gupta 1985]
- 0.00604 mM for 4-hydroxybenzoate; Oryza sativa [Ohara 2006]
- 0.022 mM for farnesyl diphosphate (pH 7.8, 37°C); Escherichia coli [Melzer 1994]
- 0.031 mM for solanesyl diphosphate (pH 7.8, 37°C); Escherichia coli [Melzer 1994]
- 0.054 mM for 4-hydroxybenzoate (pH 7, 37°C); Pseudomonas putida [Uchida 1991]
- 0.0597 mM for geranyl diphosphate; Oryza sativa [Ohara 2006]
- 0.14 mM for nonaprenyl diphosphate (pH 7, 37°C); Pseudomonas putida [Uchida 1991]
- 0.254 mM for geranylgeranyl diphosphate (pH 7.8, 37°C); Escherichia coli [Melzer 1994]

Specific activity:
- activity in recombinant yeast cells; Saccharomyces cerevisiae, Homo sapiens [Forsgren 2004]
- 0.0006 µmol/min/mg (in the presence of 5 mM Co2+); Escherichia coli [Melzer 1994]
- 0.0013 µmol/min/mg (in the presence of 5 mM Mn2+); Escherichia coli [Melzer 1994]
- 0.014 µmol/min/mg (in the presence of 5 mM Mg2+); Escherichia coli [Melzer 1994]

Function:
- malfunction (CoQ10 deficiency caused by mutation S109N in para-hydroxybenzoate-polyprenyl transferase, COQ2, leads to early myoclonic epilepsy, hypertrophic cardiomyopathy and subsequently a nephrotic syndrome, phenotype and clinical features, detailed overview); Homo sapiens [Scalais 2013]
- malfunction (cell viability in skin fibroblasts with CoQ10 deficiency due to different molecular defects including mutations in COQ2. Treatment of multiple cell lines with increasing dosages of 4-nitrobenzoate, which inhibits 4-hydroxybenzoate:polyprenyltransferase, leads to dose-dependent decreases of CoQ in mammalian cells without directly inducing oxidative stress or mitochondrial respiration impairment. Fibroblasts from a patient with a homozygous COQ2 mutation require uridine to maintain cell growth and proposed that deficiency of CoQ10 impaired pyrimidine biosynthesis due to dependence of dihydro-orotate dehydrogenase on ubiquinol. Oxidative stress plays an important role in the demise of COQ2 mutant fibroblasts by activating cell-death related pathways, which are averted by antioxidant supplementation); Homo sapiens [Quinzii 2012]
- malfunction (enzyme mutations cause reduced CoQ10 levels, renal dysfunction associated with mitochondriopathies, and/or an epileptic phenotype, overview. The prevalence of renal symptoms in COQ2 defects may be related to differential expression of proteins involved in ubiquinone metabolism); Homo sapiens [Diomedi-Camassei 2007]
- malfunction (the consequence of severe CoQ10 deficiency on bioenergetics, oxidative stress, and antioxidant defenses in cultured skin fibroblasts harboring COQ2 mutations is examined. COQ2 mutant fibroblasts have 30% CoQ10 with partial defect in ATP synthesis, as well as significantly increased reactive oxygen species production and oxidation of lipids and proteins); Homo sapiens [Quinzii 2008]
- malfunction (ubiA knockout mutants are deficient in 4-hydroxybenzoate octaprenyltransferase activity); Escherichia coli [Young 1972]
- malfunction (ubiA mutant shows a respiration-defective phenotype which is complemented by expression of yeast COQ2); Escherichia coli [Suzuki 1994]
- metabolism (the enzyme catalyzes one of the first steps in ubiquinone or coenzyme Q, CoQ, biosynthesis); Homo sapiens [Quinzii 2012]
- metabolism (the enzyme is involved in menaquinone biosynthesis. Blocking ubiquinone synthesis pathway by site-directed mutagenesis of the active site of UbiA in Elizabethkingia meningoseptica is a promising strategy to increase menaquinone K production in Elizabethkingia meningoseptica); Elizabethkingia meningoseptica [Liu 2017]
- metabolism (the gene confers salt tolerance in Salvia miltiorrhiza through enhancing the activities of peroxidase (POD) and catalase (CAT) to scavenge ROS); Salvia miltiorrhiza [Liu 2019]
- physiological function (4-hydroxybenzoate transferase activity is high during birth and 18 months of age in rat brain); Rattus norvegicus [Andersson 1995]
- physiological function (Coq2 plays an important role in coenzyme Q metabolism); Mus musculus [Forsman 2010]
- physiological function (the gene is involved in ubiquinone biosynthesis. SmPPT can functionally complement coq2 mutation and catalyzes UQ6 production in yeast cells); Salvia miltiorrhiza [Liu 2019]

Expression:
- down-regulated (study of the expression of ubiA using an ubiA-lacZ fusion system shows that the ubiA expression is catabolite-repressed by glucose); Escherichia coli [Suzuki 1994]

Localisation:
- at low levels: rough and smooth I microsomes, mitochondria, not: peroxisomes, cytosol; Rattus norvegicus [Kalen 1990]
- chloroplast (low activity); Spinacia oleracea [Swiezewska 1993]
- cytoplasmic membrane; Rattus norvegicus [Kalen 1990]
- cytosol (low activity); Spinacia oleracea [Swiezewska 1993]
- endoplasmic reticulum; Schizosaccharomyces pombe [Zhang 2007]
- Golgi vesicle (Golgi III vesicles, high specific activity, associated with inner luminal surface of microsomal vesicles); Rattus norvegicus [Kalen 1990]
- lysosome; Rattus norvegicus [Kalen 1990]
- membrane; Pseudomonas putida, Escherichia coli [Uchida 1991, Boehm 2000, Melzer 1994, Bräuer 2008]
- membrane (membrane-bound protein); Escherichia coli [Young 1972]
- membrane (the enzyme contains 6 transmembrane sequences); Homo sapiens [Forsgren 2004]
- membrane (the enzyme has nine transmembrane helices and an extramembrane cap domain that surround a large central cavity containing the active site. To facilitate the catalysis inside membranes, UbiA has an unusual active site that opens laterally to the lipid bilayer); Aeropyrum pernix [Cheng 2014]
- microsome; Rattus norvegicus [Tekle 2002]
- microsome (enzymatic activity is almost doubled in microsomes prepared from nodular tissues); Rattus norvegicus [Olsson 1995]
- microsome (highest activity); Spinacia oleracea [Swiezewska 1993]
- microsome (smooth II microsome, high specific activity, associated with inner luminal surface of microsomal vesicles); Rattus norvegicus [Kalen 1990]
- mitochondrial inner membrane; Rattus norvegicus [Gupta 1985]
- mitochondrial membrane; Mus musculus [Forsman 2010]
- mitochondrion; Rattus norvegicus, Cavia porcellus, Schizosaccharomyces pombe, Homo sapiens [Gupta 1985, Nishino 1977, Uchida 2000, Forsgren 2004, Buron 2006, Zhang 2007]
- mitochondrion (activity mainly detected in mitochondria); Rattus norvegicus [Tran 2007]
- mitochondrion (enzyme contains a mitochondrion targeting sequence); Saccharomyces cerevisiae [Tran 2007]
- mitochondrion (enzyme contains an N-terminal mitochondrial targeting sequence); Arabidopsis thaliana [Okada 2004]
- mitochondrion (low activity); Rattus norvegicus, Spinacia oleracea [Kalen 1990, Swiezewska 1993]
- mitochondrion (mainly localized in the mitochondria); Salvia miltiorrhiza [Liu 2019]
- peroxisome; Rattus norvegicus [Tekle 2002]

References:
[Kalen 1990] Kalen, A.; Applekvist, E.L.; Chojnacki, T.; Dallner, G. Nonaprenyl-4-hydroxybenzoate transferase, an enzyme involved in ubiquinone biosynthesis, in the endoplasmic reticulum-Golgi system of rat liver (1990), J. Biol. Chem., 265, 1158-1164.
[Gupta 1985] Gupta, A.; Rudney, H. 4-Hydroxybenzoate polyprenyltransferase from rat liver (1985), Methods Enzymol., 110, 327-334.
[Nishino 1977] Nishino, T.; Rudney, H. Effects of detergents on the properties of 4-hydroxybenzoate. Polyprenyl transferase and the specificity of the polyprenyl pyrophosphate synthetic system in mitochondria (1977), Biochemistry, 16, 605-609.
[Kawahara 1991] Kawahara, K.; Koizumi, N.; Kawaji, H.; Oishi, K.; Aida, K.; Uchida, K. Partial purification and characterization of 4-hydroxybenzoate-polyprenyltransferase in ubiquinone biosynthesis of Pseudomonas putida (1991), Agric. Biol. Chem., 55, 2307-2311.
[Uchida 1991] Uchida, K.; Koizumi, N.; Kawaji, H.; Kawahara, K.; Aida, K. Solubilization of 4-hydroxybenzoate-polyprenyltransferase from cell membrane of Pseudomonas putida and its properties (1991), Agric. Biol. Chem., 55, 2299-2305.
[Boehm 2000] Boehm, R.; Sommer, S.; Severin, K.; Li, S.M.; Heide, L. Active expression of the ubiA gene from E. coli in tobacco: influence of plant ER-specific signal peptides on the expression of a membrane-bound prenyltransferase in plant cells (2000), Transgenic Res., 9, 477-486.
[Melzer 1994] Melzer, M.; Heide, L. Characterization of polyprenyldiphosphate: 4-hydroxybenzoate polyprenyltransferase from Escherichia coli (1994), Biochim. Biophys. Acta, 1212, 93-102.
[Tekle 2002] Tekle, M.; Bentinger, M.; Nordman, T.; Appelkvist, E.L.; Chojnacki, T.; Olsson, J.M. Ubiquinone biosynthesis in rat liver peroxisomes (2002), Biochem. Biophys. Res. Commun., 291, 1128-1133.
[Uchida 2000] Uchida, N.; Suzuki, K.; Saiki, R.; Kainou, T.; Tanaka, K.; Matsuda, H.; Kawamukai, M. Phenotypes of fission yeast defective in ubiquinone production due to disruption of the gene for p-hydroxybenzoate polyprenyl diphosphate transferase (2000), J. Bacteriol., 182, 6933-6939.
[Wessjohann 1996] Wessjohann, L.; Sontag, B. Prenylation of benzoic acid derivatives catalyzed by a transferase from Escherichia coli overproduction: method development and substrate specificity (1996), Angew. Chem., 35, 1697-1699.
[Nichols 1992] Nichols, B.P.; Green, J.M. Cloning and sequencing of Escherichia coli ubiC and purification of chorismate lyase (1992), J. Bacteriol., 174, 5309-5316.
[Forsgren 2004] Forsgren, M.; Attersand, A.; Lake, S.; Gruenler, J.; Swiezewska, E.; Dallner, G.; Climent, I. Isolation and functional expression of human COQ2, a gene encoding a polyprenyl transferase involved in the synthesis of CoQ (2004), Biochem. J., 382, 519-526.
[Okada 2004] Okada, K.; Ohara, K.; Yazaki, K.; Nozaki, K.; Uchida, N.; Kawamukai, M.; Nojiri, H.; Yamane, H. The AtPPT1 gene encoding 4-hydroxybenzoate polyprenyl diphosphate transferase in ubiquinone biosynthesis is required for embryo development in Arabidopsis thaliana (2004), Plant Mol. Biol., 55, 567-577.
[Buron 2006] Buron, M.I.; Herman, M.D.; Alcain, F.J.; Villalba, J.M. Stimulation of polyprenyl 4-hydroxybenzoate transferase activity by sodium cholate and 3-[(cholamidopropyl)dimethylammonio]-1-propanesulfonate (2006), Anal. Biochem., 353, 15-21.
[Zhang 2007] Zhang, D.; Shrestha, B.; Niu, W.; Tian, P.; Tan, T. Phenotypes and fed-batch fermentation of ubiquinone-overproducing fission yeast using ppt1 gene (2007), J. Biotechnol., 128, 120-131.
[Mollet 2007] Mollet, J.; Giurgea, I.; Schlemmer, D.; Dallner, G.; Chretien, D.; Delahodde, A.; Bacq, D.; de Lonlay, P.; Munnich, A.; Roetig, A. Prenyldiphosphate synthase, subunit 1 (PDSS1) and OH-benzoate polyprenyltransferase (COQ2) mutations in ubiquinone deficiency and oxidative phosphorylation disorders (2007), J. Clin. Invest., 117, 765-772.
[Ohara 2006] Ohara, K.; Yamamoto, K.; Hamamoto, M.; Sasaki, K.; Yazaki, K. Functional characterization of OsPPT1, which encodes p-hydroxybenzoate polyprenyltransferase involved in ubiquinone biosynthesis in Oryza sativa (2006), Plant Cell Physiol., 47, 581-590.
[Lopez-Martin 2007] Lopez-Martin, J.M.; Salviati, L.; Trevisson, E.; Montini, G.; DiMauro, S.; Quinzii, C.; Hirano, M.; Rodriguez-Hernandez, A.; Cordero, M.D.; Sanchez-Alcazar, J.A.; Santos-Ocana, C.; Navas, P. Missense mutation of the COQ2 gene causes defects of bioenergetics and de novo pyrimidine synthesis (2007), Hum. Mol. Genet., 16, 1091-1097.
[Suzuki 1994] Suzuki, K.; Ueda, M.; Yuasa, M.; Nakagawa, T.; Kawamukai, M.; Matsuda H. Evidence that Escherichia coli ubiA product is a functional homolog of yeast COQ2, and the regulation of ubiA gene expression (1994), Biosci. Biotechnol. Biochem., 58, 1814-18149.
[Olsson 1995] Olsson, J.M.; Schedin, S.; Teclebrhan, H.; Eriksson, L.C.; Dallner, G. Enzymes of the mevalonate pathway in rat liver nodules induced by 2-acetylaminofluorene treatment (1995), Carcinogenesis, 6, 599-605.
[Bräuer 2008] Bräuer, L.; Brandt, W.; Schulze, D.; Zakharova, S.; Wessjohann, L. A structural model of the membrane-bound aromatic prenyltransferase UbiA from E. coli (2008), Chembiochem, 9, 982-992.
[Quinzii 2008] Quinzii, C.M.; Lopez, L.C.; Von-Moltke, J.; Naini, A.; Krishna, S.; Schuelke, M.; Salviati, L.; Navas, P.; DiMauro, S.; Hirano, M. Respiratory chain dysfunction and oxidative stress correlate with severity of primary CoQ10 deficiency (2008), FASEB J., 22, 1874-1885.
[Young 1972] Young, I.G.; Leppik, R.A.; Hamilton, J.A.; Gibson, F. Biochemical and genetic studies on ubiquinone biosynthesis in Escherichia coli K-12 4-hydroxybenzoate octaprenyltransferase (1972), J. Bacteriol., 110, 18-25.
[Swiezewska 1993] Swiezewska, E.; Dallner, G.; Andersson, B.; Ernster, L. Biosynthesis of ubiquinone and plastoquinone in the endoplasmic reticulum-Golgi membranes of spinach leaves (1993), J. Biol. Chem., 15, 1494-1499.
[Wu 1993] Wu, X.G.; Williams, H.D.; Gibson F.; Poole, R.K. Mutants of Escherichia coli affected in respiration: the cloning and nucleotide sequence of ubiA, encoding the membrane-bound p-hydroxybenzoate:octaprenyltransferase (1993), J. Gen. Microbiol., 139, 1795-805.
[Brauer 2004] Brauer, L.; Brandt, W.; Wessjohann, L.A. Modeling the E. coli 4-hydroxybenzoic acid oligoprenyltransferase (ubiA transferase) and characterization of potential active sites. (2004), J. Mol. Model., 10, 317-327.
[Andersson 1995] Andersson, M.; Aberg, F.; Teclebrhan, H.; Edlund, C.; Appelkvist, E.L. Age-dependent modifications in the metabolism of mevalonate pathway lipids in rat brain (1995), Mech. Ageing Dev., 85, 1-14.
[Tran 2007] Tran, U.C.; Clarke, C.F. Endogenous synthesis of coenzyme Q in eukaryotes (2007), Mitochondrion, 7, 62-71.
[Forsman 2010] Forsman, U.; Sjoeberg, M.; Turunen, M.; Sindelar, P.J. 4-Nitrobenzoate inhibits coenzyme Q biosynthesis in mammalian cell cultures (2010), Nat. Chem. Biol., 6, 515-517.
[Quinzii 2012] Quinzii, C.M.; Tadesse, S.; Naini, A.; Hirano, M. Effects of inhibiting CoQ10 biosynthesis with 4-nitrobenzoate in human fibroblasts (2012), PLoS ONE, 7, e30606.
[Cheng 2014] Cheng, W.; Li, W. Structural insights into ubiquinone biosynthesis in membranes (2014), Science, 343, 878-881.
[Scalais 2013] Scalais, E.; Chafai, R.; Van Coster, R.; Bindl, L.; Nuttin, C.; Panagiotaraki, C.; Seneca, S.; Lissens, W.; Ribes, A.; Geers, C.; Smet, J.; De Meirleir, L. Early myoclonic epilepsy, hypertrophic cardiomyopathy and subsequently a nephrotic syndrome in a patient with CoQ10 deficiency caused by mutations in para-hydroxybenzoate-polyprenyl transferase (COQ2) (2013), Eur. J. Paediatr. Neurol., 17, 625-630.
[Diomedi-Camassei 2007] Diomedi-Camassei,F.; Di Giandomenico, S.; Santorelli, F.M.; Caridi, G.; Piemonte, F.; Montini, G.; Ghiggeri, G.M.; Murer, L.; Barisoni, L.; Pastore, A.; Onetti Muda, A.; Valente, M.L.; Bertini, E.; Emma, F. COQ2 nephropathy: a newly described inherited mitochondriopathy with primary renal involvement (2007), J. Am. Soc. Nephrol., 18, 2773-2780.
[Liu 2019] Liu, M.; Chen, X.; Wang, M.; Lu, S. SmPPT, a 4-hydroxybenzoate polyprenyl diphosphate transferase gene involved in ubiquinone biosynthesis, confers salt tolerance in Salvia miltiorrhiza (2019), Plant Cell Rep., 38, 1527-1540 .
[Liu 2017] Liu, Y.; Ding, X.; Xue, Z.; Hu, L.; Cheng, Q.; Chen, M.; Su, Y.; Zhu, B.; Xu, P. Site-directed mutagenesis of UbiA to promote menaquinone biosynthesis in Elizabethkingia meningoseptica (2017), Proc. Biochem., 58, 186-192 .